inositol-phosphate phosphatase
Rhea reaction RHEA:24056

Enzyme classification: EC 3.1.3.25, inositol-phosphate phosphatase
Equation: a myo-inositol phosphate + H2O = myo-inositol + phosphate
Participants:
- a myo-inositol phosphate [myo-inositol phosphate(2−)]: CHEBI:84139; formula C6H11O9P, charge -2
- H2O [water]: CHEBI:15377; formula H2O, charge 0; SMILES O
- myo-inositol: CHEBI:17268; formula C6H12O6, charge 0; SMILES O[C@H]1[C@H](O)[C@@H](O)[C@H](O)[C@@H](O)[C@H]1O
- phosphate [hydrogenphosphate]: CHEBI:43474; formula HO4P, charge -2; SMILES O=P([O-])([O-])O
Status: approved, chemically balanced.
Gene Ontology function: GO:0052834 inositol monophosphate phosphatase activity
Cross-references: MetaCyc RXN-10949; KEGG R07343
General form of 6 reaction(s):
- 1D-myo-inositol 1-phosphate + H2O = myo-inositol + phosphate (RHEA:27670)
- 1D-myo-inositol 4-phosphate + H2O = myo-inositol + phosphate (RHEA:30735)
- 1D-myo-inositol 3-phosphate + H2O = myo-inositol + phosphate (RHEA:30739)
- 1D-myo-inositol 2-phosphate + H2O = myo-inositol + phosphate (RHEA:44152)
- 1D-myo-inositol 5-phosphate + H2O = myo-inositol + phosphate (RHEA:44156)
- 1D-myo-inositol 6-phosphate + H2O = myo-inositol + phosphate (RHEA:44160)

Enzymes curated in Swiss-Prot (65 proteins, 51 organisms):
- Arabidopsis thaliana (Mouse-ear cress): HISN7, Bifunctional phosphatase IMPL2, chloroplastic (Q6NPM8; experimental; PMID:19339506, PMID:20023146); IMPL1, Phosphatase IMPL1, chloroplastic (Q94F00; experimental; PMID:19339506); VTC4, Inositol-phosphate phosphatase (Q9M8S8; experimental; PMID:15550539, PMID:19339506)
- Archaeoglobus fulgidus (strain ATCC 49558 / DSM 4304 / JCM 9628 / NBRC 100126 / VC-16): suhB, Fructose-1,6-bisphosphatase/inositol-1-monophosphatase (O30298; experimental; PMID:10747806, PMID:11062561, PMID:11940584)
- Bacillus subtilis (strain 168): suhB, Inositol-1-monophosphatase (Q45499; experimental; PMID:27784292)
- Bos taurus (Bovine): IMPA1, Inositol monophosphatase 1 (P20456; physiological direction left-to-right; experimental; PMID:9462881)
- Escherichia coli (strain K12): suhB, Nus factor SuhB (P0ADG4; experimental; PMID:10747806, PMID:8002619)
- Homo sapiens (Human): IMPA2, Inositol monophosphatase 2 (O14732; physiological direction left-to-right; experimental; PMID:17068342); IMPA1, Inositol monophosphatase 1 (P29218; physiological direction left-to-right; experimental; PMID:1377913, PMID:17068342, PMID:8068620, PMID:8718889, PMID:9462881)
- Methanocaldococcus jannaschii (strain ATCC 43067 / DSM 2661 / JAL-1 / JCM 10045 / NBRC 100440) (Methanococcus jannaschii): suhB, Fructose-1,6-bisphosphatase/inositol-1-monophosphatase (Q57573; experimental; PMID:11062561, PMID:9647837)
- Mycobacterium tuberculosis (strain ATCC 25618 / H37Rv): impA, Probable inositol 1-monophosphatase ImpA (O53907); suhB, Inositol-1-monophosphatase SuhB (P9WKI9; experimental; PMID:11914086); cysQ, 3'-phosphoadenosine 5'-phosphate phosphatase (P9WKJ1; experimental; PMID:16325768, PMID:18454554)
- Rattus norvegicus (Rat): Impa1, Inositol monophosphatase 1 (P97697; physiological direction left-to-right; experimental; PMID:9462881); Impa2, Inositol monophosphatase 2 (Q8CIN7; by similarity)
- Solanum lycopersicum (Tomato) (Lycopersicon esculentum): IMP1, Inositol monophosphatase 1 (P54926; experimental; PMID:8718627); IMP2, Inositol monophosphatase 2 (P54927; experimental; PMID:8718627); IMP3, Inositol monophosphatase 3 (P54928; experimental; PMID:8718627)
- Thermococcus kodakarensis (strain ATCC BAA-918 / JCM 12380 / KOD1) (Pyrococcus kodakaraensis (strain KOD1)): suhB, Fructose-1,6-bisphosphatase/inositol-1-monophosphatase (Q5JH93; experimental; PMID:15317785)
- Thermotoga maritima (strain ATCC 43589 / DSM 3109 / JCM 10099 / NBRC 100826 / MSB8): suhB, Fructose-1,6-bisphosphatase/inositol-1-monophosphatase (O33832; experimental; PMID:10508089, PMID:11062561)
- Aeropyrum pernix (strain ATCC 700893 / DSM 11879 / JCM 9820 / NBRC 100138 / K1): suhB, Inositol-1-monophosphatase (Q9YAZ7)
- Aquifex aeolicus (strain VF5): suhB, Fructose-1,6-bisphosphatase/inositol-1-monophosphatase (O67791; by similarity)
- Buchnera aphidicola subsp. Acyrthosiphon pisum (strain APS) (Acyrthosiphon pisum symbiotic bacterium): suhB, Nus factor SuhB (P57372; by similarity)
- Buchnera aphidicola subsp. Baizongia pistaciae (strain Bp): suhB, Nus factor SuhB (Q89AK9; by similarity)
- Buchnera aphidicola subsp. Schizaphis graminum (strain Sg): suhB, Nus factor SuhB (Q8K9P6; by similarity)
- Burkholderia cenocepacia (strain ATCC BAA-245 / DSM 16553 / LMG 16656 / NCTC 13227 / J2315 / CF5610) (Burkholderia cepacia (strain J2315)): suhB, Putative Nus factor SuhB (B4ED80; by similarity)
- Caenorhabditis elegans: ttx-7, Inositol monophosphatase ttx-7 (Q19420; by similarity)
- Caulobacter vibrioides (strain ATCC 19089 / CIP 103742 / CB 15) (Caulobacter crescentus): suhB, Inositol-1-monophosphatase (Q9A3D5)
- Danio rerio (Zebrafish) (Brachydanio rerio): bpnt2, Inositol monophosphatase 3 (Q2YDR3)
- Dictyostelium discoideum (Social amoeba): impa1, Inositol monophosphatase (Q54U72; by similarity)
- Drosophila melanogaster (Fruit fly): CG15743, Putative inositol monophosphatase 3 (Q9VYF2)
- Drosophila pseudoobscura pseudoobscura (Fruit fly): GA13929, Putative inositol monophosphatase 3 (Q29JH0)
- Escherichia coli O157:H7: suhB, Nus factor SuhB (P0ADG6; by similarity)
- Escherichia coli O6:H1 (strain CFT073 / ATCC 700928 / UPEC): suhB, Nus factor SuhB (P0ADG5; by similarity)
- Haemophilus influenzae (strain ATCC 51907 / DSM 11121 / KW20 / Rd): suhB, Nus factor SuhB (P44333; by similarity)
- Mesembryanthemum crystallinum (Common ice plant) (Cryophytum crystallinum): IMP1, Inositol monophosphatase (O49071)
- Mesorhizobium japonicum (strain LMG 29417 / CECT 9101 / MAFF 303099) (Mesorhizobium loti (strain MAFF 303099)): suhB, Inositol-1-monophosphatase (Q98F59)
- Methanothermobacter thermautotrophicus (strain ATCC 29096 / DSM 1053 / JCM 10044 / NBRC 100330 / Delta H) (Methanobacterium thermoautotrophicum): suhB, Fructose-1,6-bisphosphatase/inositol-1-monophosphatase (O26957; by similarity)
- Mus musculus (Mouse): Impa1, Inositol monophosphatase 1 (O55023; physiological direction left-to-right; by similarity); Impa2, Inositol monophosphatase 2 (Q91UZ5; physiological direction left-to-right; by similarity)
- Mycobacterium bovis (strain ATCC BAA-935 / AF2122/97): cysQ, 3'-phosphoadenosine 5'-phosphate phosphatase (P65164); suhB, Inositol-1-monophosphatase (P65166)
- Mycobacterium leprae (strain TN): cysQ, 3'-phosphoadenosine 5'-phosphate phosphatase (P46726); suhB, Inositol-1-monophosphatase (P46813)
- Mycobacterium tuberculosis (strain CDC 1551 / Oshkosh): suhB, Inositol-1-monophosphatase SuhB (P9WKI8); cysQ, 3'-phosphoadenosine 5'-phosphate phosphatase (P9WKJ0)
- Mycolicibacterium smegmatis (strain ATCC 700084 / mc(2)155) (Mycobacterium smegmatis): impA, Inositol-1-monophosphatase ImpA (A0QX86)
- Neisseria meningitidis serogroup A / serotype 4A (strain DSM 15465 / Z2491): suhB, Putative Nus factor SuhB (Q9JU03; by similarity)
- Neisseria meningitidis serogroup B (strain ATCC BAA-335 / MC58): suhB, Putative Nus factor SuhB (Q9JZ07; by similarity)
- Pasteurella multocida (strain Pm70): suhB, Nus factor SuhB (Q9CNV8; by similarity)
- Pongo abelii (Sumatran orangutan) (Pongo pygmaeus abelii): IMPA1, Inositol monophosphatase 1 (Q5R4X0; physiological direction left-to-right; by similarity)
- Pseudomonas aeruginosa (strain ATCC 15692 / DSM 22644 / CIP 104116 / JCM 14847 / LMG 12228 / 1C / PRS 101 / PAO1): suhB, Nus factor SuhB (Q9HXI4; by similarity)
- Rhizobium meliloti (strain 1021) (Ensifer meliloti) (Sinorhizobium meliloti): suhB, Inositol-1-monophosphatase (Q92M71)
- Saccharomyces cerevisiae (strain ATCC 204508 / S288c) (Baker's yeast): INM1, Inositol monophosphatase 1 (P38710); INM2, Inositol monophosphatase 2 (Q05533)
- Salmonella typhimurium (strain 14028s / SGSC 2262): suhB, Nus factor SuhB (A0A0F6B4W4; by similarity)
- Salmonella typhimurium (strain LT2 / SGSC1412 / ATCC 700720): suhB, Nus factor SuhB (P58537; by similarity)
- Sus scrofa (Pig): IMPA1, Inositol monophosphatase 1 (O77591; physiological direction left-to-right; by similarity)
- Synechocystis sp. (strain ATCC 27184 / PCC 6803 / Kazusa): suhB, Inositol-1-monophosphatase (P74158)
- Vibrio cholerae serotype O1 (strain ATCC 39315 / El Tor Inaba N16961): VC_0745, Nus factor SuhB (Q9KTY5; by similarity)
- Xenopus laevis (African clawed frog): impa1, Inositol monophosphatase 1 (P29219; physiological direction left-to-right; by similarity); bpnt2, Inositol monophosphatase 3 (Q6NTW5)
- Xenopus tropicalis (Western clawed frog) (Silurana tropicalis): bpnt2, Inositol monophosphatase 3 (Q28CL4)
- Xylella fastidiosa (strain 9a5c): suhB, Nus factor SuhB (Q9PAM0; by similarity)
- Xylella fastidiosa (strain Temecula1 / ATCC 700964): suhB, Nus factor SuhB (Q87BG1; by similarity)

Literature: PMID:11062561, PMID:1377913, PMID:16325768, PMID:8068620, PMID:9647837, PMID:10508089, PMID:19339506, PMID:2833231, PMID:11914086, PMID:25869668, PMID:25869669, PMID:4290245, PMID:8718627, PMID:9462881, PMID:10747806, PMID:8718889, PMID:15550539, PMID:9322233, PMID:18454554, PMID:11940584
